an inositol-1-phosphophytoceramide (cpd37934) in ModelSEED biochemistry

formula C11H19NO12PR2, charge -1; SMILES *C(=O)N[C@@H](COP(=O)([O-])O[C@@H]1[C@H](O)[C@H](O)[C@@H](O)[C@H](O)[C@H]1O)[C@H](O)[C@@H](*)O

Synonyms: N-acylphytosphingosine-1-phospho-(1D-myo-inositol)(1-); inositol-1-phospho-N-acyl-4R-hydroxysphingoid(1-); inositol-1-phospho-N-acylphytosphingoid(1-)

ChEBI 139053

Consumed in:
- beta-D-Mannose + an inositol-1-phosphophytoceramide <=> H2O + a mannosylinositol-1-phosphophytoceramide (rxn50211)
- GDP-mannose + an inositol-1-phosphophytoceramide <=> GDP + H+ + a mannosylinositol-1-phosphophytoceramide (rxn50247)